Neoxanthin biosynthesis: steps and enzymes across species

Class: Carotenoid biosynthesis. Curated in 2 organisms.

Members:
- Neoxanthin synthase, chloroplastic (EC 5.3.99.9, 5.5.1.19), 1 protein: all-trans-violaxanthin = all-trans-neoxanthin; a carotenoid psi-end derivative = a carotenoid beta-end derivative
- Neoxanthin synthase, chloroplastic (EC 5.3.99.9), 1 protein: all-trans-violaxanthin = all-trans-neoxanthin
